microRNA: hsa-miR-4439
Species: Mus musculus
Database: miRTarBase
Content: experimentally tested microRNA to target interactions; genes are those of the organism named

Weak evidence from HITS-CLIP聽, PMID 24038734 (3):
Cd59a, Fem1a, Zfp106
